Pathway: Pyrimidine metabolism (part 1 of 2)
KEGG reference pathway map00240
Class: Metabolism > Nucleotide metabolism

Pyrimidine degradation, uracil => beta-alanine, thymine => 3-aminoisobutanoate (module M00046):
1) Uracil <=> 5,6-Dihydrouracil. Reaction R00978: 5,6-Dihydrouracil + NADP+ <=> Uracil + NADPH + H+ [EC 1.3.1.2]. Catalysed by dihydropyrimidine dehydrogenase (NADP+) (DPYD, K00207). Genes: human DPYD; Arabidopsis PYD1. Alternatively: Reaction R00977: 5,6-Dihydrouracil + NAD+ <=> Uracil + NADH + H+ [EC 1.3.1.1]. Catalysed by dihydropyrimidine dehydrogenase (NAD+) subunit PreT (preT, K17722); dihydropyrimidine dehydrogenase (NAD+) subunit PreA (preA, K17723). Genes: E. coli preT, preA.
2) 5,6-Dihydrouracil <=> 3-Ureidopropionate. Reaction R02269: 5,6-Dihydrouracil + H2O <=> 3-Ureidopropionate [EC 3.5.2.2]. Catalysed by dihydropyrimidinase (DPYS, dht, K01464). Genes: human DPYS; Arabidopsis PYD2; E. coli hyuA.
3) 3-Ureidopropionate => beta-Alanine. Reaction R00905: 3-Ureidopropionate + H2O <=> beta-Alanine + CO2 + Ammonia [EC 3.5.1.6]. Catalysed by beta-ureidopropionase (UPB1, pydC, K01431); beta-ureidopropionase / N-carbamoyl-L-amino-acid hydrolase (pydC, K06016). Genes: human UPB1; Arabidopsis BETA-UP.
4) New starting compound: Thymine <=> (R)-5,6-Dihydrothymine. Reaction R01415: (R)-5,6-Dihydrothymine + NADP+ <=> Thymine + NADPH + H+ [EC 1.3.1.2]. Catalysed by dihydropyrimidine dehydrogenase (NADP+) (DPYD, K00207). Genes: human DPYD; Arabidopsis PYD1. Alternatively: Reaction R11026: (R)-5,6-Dihydrothymine + NAD+ <=> Thymine + NADH + H+ [EC 1.3.1.1]. Catalysed by dihydropyrimidine dehydrogenase (NAD+) subunit PreT (preT, K17722); dihydropyrimidine dehydrogenase (NAD+) subunit PreA (preA, K17723). Genes: E. coli preT, preA.
5) (R)-5,6-Dihydrothymine <=> (R)-3-Ureidoisobutyrate. Reaction R03055: (R)-5,6-Dihydrothymine + H2O <=> (R)-3-Ureidoisobutyrate [EC 3.5.2.2]. Catalysed by dihydropyrimidinase (DPYS, dht, K01464). Genes: human DPYS; Arabidopsis PYD2; E. coli hyuA.
6) (R)-3-Ureidoisobutyrate => (R)-3-Amino-2-methylpropanoate. Reaction R04666: (R)-3-Ureidoisobutyrate + H2O <=> (R)-3-Amino-2-methylpropanoate + CO2 + Ammonia [EC 3.5.1.6]. Catalysed by beta-ureidopropionase (UPB1, pydC, K01431); beta-ureidopropionase / N-carbamoyl-L-amino-acid hydrolase (pydC, K06016). Genes: human UPB1; Arabidopsis BETA-UP.

De novo pyrimidine biosynthesis, glutamine (+ PRPP) => UMP (module M00051):
1) L-Glutamine => Carbamoyl phosphate. Reaction R00575: 2 ATP + L-Glutamine + HCO3- + H2O <=> 2 ADP + Orthophosphate + L-Glutamate + Carbamoyl phosphate [EC 6.3.5.5]. Catalysed by carbamoyl-phosphate synthase (K01954); carbamoyl-phosphate synthase large subunit (carB, CPA2, K01955); carbamoyl-phosphate synthase small subunit (carA, CPA1, K01956); carbamoyl-phosphate synthase / aspartate carbamoyltransferase / dihydroorotase (CAD, K11540); carbamoyl-phosphate synthase / aspartate carbamoyltransferase (URA2, K11541). Genes: human CAD; budding yeast CPA2, CPA1, URA2; Arabidopsis CARB, CARA; E. coli carB, carA.
2) Carbamoyl phosphate => N-Carbamoyl-L-aspartate. Reaction R01397: Carbamoyl phosphate + L-Aspartate <=> Orthophosphate + N-Carbamoyl-L-aspartate [EC 2.1.3.2]. Catalysed by aspartate carbamoyltransferase (pyrBI, K00608); aspartate carbamoyltransferase catalytic subunit (pyrB, PYR2, K00609); aspartate carbamoyltransferase regulatory subunit (pyrI, K00610); carbamoyl-phosphate synthase / aspartate carbamoyltransferase / dihydroorotase (CAD, K11540); carbamoyl-phosphate synthase / aspartate carbamoyltransferase (URA2, K11541). Genes: human CAD; budding yeast URA2; Arabidopsis PYRB; E. coli pyrB, pyrI.
3) N-Carbamoyl-L-aspartate <=> (S)-Dihydroorotate. Reaction R01993: (S)-Dihydroorotate + H2O <=> N-Carbamoyl-L-aspartate [EC 3.5.2.3]. Catalysed by dihydroorotase (URA4, pyrC, K01465); carbamoyl-phosphate synthase / aspartate carbamoyltransferase / dihydroorotase (CAD, K11540). Genes: human CAD; budding yeast URA4; Arabidopsis PYR4; E. coli pyrC.
4) (S)-Dihydroorotate <=> Orotate. Reaction R01867: (S)-Dihydroorotate + Fumarate <=> Orotate + Succinate [EC 1.3.98.1]. Catalysed by dihydroorotate dehydrogenase (fumarate) (pyrD, K00226). Genes: budding yeast URA1. Alternatively: Reaction R01868: (S)-Dihydroorotate + Quinone <=> Orotate + Hydroquinone [EC 1.3.5.2]. Catalysed by dihydroorotate dehydrogenase (DHODH, pyrD, K00254). Genes: human DHODH; Arabidopsis PYRD; E. coli pyrD. Alternatively: Reaction R01869: (S)-Dihydroorotate + NAD+ <=> Orotate + H+ + NADH [EC 1.3.1.14]. Catalysed by dihydroorotate dehydrogenase electron transfer subunit (pyrDII, K02823); dihydroorotate dehydrogenase (NAD+) catalytic subunit (pyrDI, K17828).
5) Orotate + 5-Phospho-alpha-D-ribose 1-diphosphate <=> Orotidine 5'-phosphate. Reaction R01870: Orotidine 5'-phosphate + Diphosphate <=> Orotate + 5-Phospho-alpha-D-ribose 1-diphosphate [EC 2.4.2.10]. Catalysed by orotate phosphoribosyltransferase (pyrE, K00762); uridine monophosphate synthetase (UMPS, K13421). Genes: human UMPS; budding yeast URA5, URA10; Arabidopsis AT3G54470; E. coli pyrE.
6) Orotidine 5'-phosphate => UMP. Reaction R00965: Orotidine 5'-phosphate <=> UMP + CO2 [EC 4.1.1.23]. Catalysed by orotidine-5'-phosphate decarboxylase (pyrF, K01591); uridine monophosphate synthetase (UMPS, K13421). Genes: human UMPS; budding yeast URA3; Arabidopsis AT3G54470; E. coli pyrF.

Pyrimidine deoxyribonucleotide biosynthesis, UDP => dTTP (module M00938):
1) UDP => dUDP. Reaction R02018: dUDP + Thioredoxin disulfide + H2O <=> Thioredoxin + UDP [EC 1.17.4.1]. Catalysed by ribonucleoside-diphosphate reductase alpha chain (nrdA, nrdE, K00525); ribonucleoside-diphosphate reductase beta chain (nrdB, nrdF, K00526); ribonucleoside-diphosphate reductase subunit M1 (RRM1, K10807); ribonucleoside-diphosphate reductase subunit M2 (RRM2, K10808). Genes: human RRM1, RRM2B, RRM2; budding yeast RNR1, RNR3, RNR4, RNR2; Arabidopsis RNR1, RNR2A, TSO2; E. coli nrdA, nrdE, nrdB, nrdF.
2) dUDP <=> dUTP. Reaction R02331: ATP + dUDP <=> ADP + dUTP [EC 2.7.4.6]. Catalysed by nucleoside-diphosphate kinase (ndk, NME, K00940); adenylate/nucleoside-diphosphate kinase (AK9, K18533). Genes: human NME6, NME7, NME1, NME2, NME3, NME4, NME1-NME2, NME5, AK9; budding yeast YNK1; Arabidopsis NDPK1, NDPK3, AT4G23900, NDPK2; E. coli ndk.
3) dUTP => dUMP. Reaction R02100: dUTP + H2O <=> dUMP + Diphosphate [EC 3.6.1.23, 3.6.1.-]. Catalysed by dUTP diphosphatase (dut, DUT, K01520). Genes: human DUT; budding yeast DUT1; Arabidopsis DUT1; E. coli dut.
4) dUMP => dTMP. Reaction R02101: dUMP + 5,10-Methylenetetrahydrofolate <=> Dihydrofolate + dTMP [EC 2.1.1.45]. Catalysed by thymidylate synthase (thyA, TYMS, K00560); dihydrofolate reductase / thymidylate synthase (DHFR-TS, K13998). Genes: human TYMS; budding yeast CDC21; Arabidopsis THY-1, AT2G21550, THY-2; E. coli thyA. Alternatively: Reaction R06613: 5,10-Methylenetetrahydrofolate + dUMP + NADPH + H+ <=> Tetrahydrofolate + dTMP + NADP+ [EC 2.1.1.148]. Catalysed by thymidylate synthase (FAD) (thyX, thy1, K03465).
5) dTMP => dTDP. Reaction R02094: ATP + dTMP <=> ADP + dTDP [EC 2.7.4.12, 2.7.4.9]. Catalysed by dTMP kinase (tmk, DTYMK, K00943). Genes: human DTYMK; budding yeast CDC8; Arabidopsis ZEU1; E. coli tmk.
6) dTDP <=> dTTP. Reaction R02093: ATP + dTDP <=> ADP + dTTP [EC 2.7.4.6]. Catalysed by nucleoside-diphosphate kinase (ndk, NME, K00940); adenylate/nucleoside-diphosphate kinase (AK9, K18533). Genes: human NME6, NME7, NME1, NME2, NME3, NME4, NME1-NME2, NME5, AK9; budding yeast YNK1; Arabidopsis NDPK1, NDPK3, AT4G23900, NDPK2; E. coli ndk.

Pyrimidine degradation, uracil => 3-hydroxypropanoate (module M00939):
1) Uracil => (Z)-3-Ureidoacrylate peracid. Reaction R09936: Uracil + Reduced FMN + Oxygen <=> (Z)-3-Ureidoacrylate peracid + FMN [EC 1.14.99.46]. Catalysed by pyrimidine oxygenase (rutA, K09018); flavin reductase (rutF, K09024). Genes: E. coli rutA, rutF.
2) (Z)-3-Ureidoacrylate peracid => (Z)-3-Peroxyaminoacrylate. Reaction R09947: (Z)-3-Ureidoacrylate peracid + H2O <=> (Z)-3-Peroxyaminoacrylate + Carbamate [EC 3.5.1.110]. Catalysed by ureidoacrylate peracid hydrolase (rutB, K09020). Genes: E. coli rutB.
3) Reaction R09982: (Z)-3-Peroxyaminoacrylate <=> Aminoacrylate. Catalysed by aminoacrylate peracid reductase (rutC, K09021). Genes: E. coli rutC.
4) Aminoacrylate => 3-Oxopropanoate. Reaction R09983: Aminoacrylate + H2O <=> 3-Oxopropanoate + Ammonia [EC 3.5.1.-]. Catalysed by aminoacrylate hydrolase (rutD, K09023). Genes: E. coli rutD.
5) 3-Oxopropanoate => 3-Hydroxypropanoate. Reaction R09289: 3-Hydroxypropanoate + NADP+ <=> 3-Oxopropanoate + NADPH + H+ [EC 1.1.1.298, 1.1.1.-]. Catalysed by 3-hydroxypropanoate dehydrogenase (rutE, K09019); 3-hydroxy acid dehydrogenase / malonic semialdehyde reductase (ydfG, K16066). Genes: budding yeast ORA1; E. coli rutE, ydfG.

Pyrimidine ribonucleotide biosynthesis, UMP => UDP/UTP,CDP/CTP (module M00052):
1) UMP <=> UDP. Reaction R00158: ATP + UMP <=> ADP + UDP [EC 2.7.4.14, 2.7.4.22, 2.7.4.4]. Catalysed by uridylate kinase (pyrH, K09903); UMP-CMP kinase (CMPK1, UMPK, K13800); UMP-CMP kinase 2, mitochondrial (CMPK2, K13809). Genes: human CMPK1, CMPK2; budding yeast URA6; Arabidopsis AT3G18680, AT3G60180, AT4G25280, PYR6; E. coli pyrH.
2) UDP <=> UTP. Reaction R00156: ATP + UDP <=> ADP + UTP [EC 2.7.4.6]. Catalysed by nucleoside-diphosphate kinase (ndk, NME, K00940); adenylate/nucleoside-diphosphate kinase (AK9, K18533). Genes: human NME6, NME7, NME1, NME2, NME3, NME4, NME1-NME2, NME5, AK9; budding yeast YNK1; Arabidopsis NDPK1, NDPK3, AT4G23900, NDPK2; E. coli ndk.
3) UTP => CTP. Reaction R00571: ATP + UTP + Ammonia <=> ADP + Orthophosphate + CTP [EC 6.3.4.2]. Catalysed by CTP synthase (pyrG, CTPS, K01937). Genes: human CTPS1, CTPS2; budding yeast URA7, URA8; Arabidopsis AT1G30820, AT2G34890, emb2742, AT4G02120, AT4G20320; E. coli pyrG. Alternatively: Reaction R00573: ATP + UTP + L-Glutamine + H2O <=> ADP + Orthophosphate + CTP + L-Glutamate [EC 6.3.4.2]. Catalysed by CTP synthase (pyrG, CTPS, K01937). Genes: human CTPS1, CTPS2; budding yeast URA7, URA8; Arabidopsis AT1G30820, AT2G34890, emb2742, AT4G02120, AT4G20320; E. coli pyrG.
4) CTP <=> CDP. Reaction R00570: ATP + CDP <=> ADP + CTP [EC 2.7.4.6]. Catalysed by nucleoside-diphosphate kinase (ndk, NME, K00940); adenylate/nucleoside-diphosphate kinase (AK9, K18533). Genes: human NME6, NME7, NME1, NME2, NME3, NME4, NME1-NME2, NME5, AK9; budding yeast YNK1; Arabidopsis NDPK1, NDPK3, AT4G23900, NDPK2; E. coli ndk.

Further reactions:
Uracil => UMP. Reaction R00966: UMP + Diphosphate <=> Uracil + 5-Phospho-alpha-D-ribose 1-diphosphate [EC 2.4.2.9]. Catalysed by uracil phosphoribosyltransferase (upp, UPRT, K00761); pyrimidine operon attenuation protein / uracil phosphoribosyltransferase (pyrR, K02825). Genes: human UPRT; budding yeast FUR1; Arabidopsis UPP; E. coli upp.
UMP => Uridine. Reaction R00963: UMP + H2O <=> Uridine + Orthophosphate [EC 3.1.3.5, 3.1.3.-]. Catalysed by 5'-nucleotidase (K01081); 5'-nucleotidase (nagD, K02566); 5'/3'-nucleotidase (surE, K03787); 2',3'-cyclic-nucleotide 2'-phosphodiesterase / 3'-nucleotidase / 5'-nucleotidase (yfkN, K08693); pyrimidine 5'-nucleotidase (yjjG, K08723); 5'-nucleotidase / UDP-sugar diphosphatase (ushA, K11751); 5'-nucleotidase (NT5E, CD73, K19970); pyrimidine 5'-nucleotidase (pynA, K25434). Genes: human NT5C1B-RDH14, NT5C3B, NT5C2, NT5DC4, NT5C, NT5E, NT5C3A, NT5M, NT5C1A, NT5C1B; Arabidopsis AT1G72880, AT4G14930; E. coli umpH, umpG, yjjG, ushA.
Uridine => UMP. Reaction R00964: ATP + Uridine <=> ADP + UMP [EC 2.7.1.213, 2.7.1.48]. Catalysed by uridine kinase (udk, UCK, K00876). Genes: human UCKL1, UCK2, UCK1; budding yeast DAS2, URK1; Arabidopsis AT1G26190, UKL3, AT1G73980, UKL2, UKL5, UKL4, UK/UPRT1; E. coli udk.
UMP => Uracil. Reaction R10838: UMP + Orthophosphate <=> Uracil + D-Ribose 1,5-bisphosphate [EC 2.4.2.57]. Catalysed by AMP phosphorylase (deoA, K18931).
Uracil => Barbiturate. Reaction R00976: Uracil + Acceptor + H2O <=> Barbiturate + Reduced acceptor [EC 1.17.99.4]. Enzyme: uracil/thymine dehydrogenase.
Barbiturate <=> 3-Oxo-3-ureidopropanoate. Reaction R02139: Barbiturate + H2O <=> 3-Oxo-3-ureidopropanoate [EC 3.5.2.1]. Catalysed by barbiturase (bar, K19794).
3-Oxo-3-ureidopropanoate => Urea + Malonate. Reaction R07629: 3-Oxo-3-ureidopropanoate + H2O <=> Malonate + Urea [EC 3.5.1.95]. Catalysed by ureidomalonase (K19795).
Uracil <=> Pseudouridine 5'-phosphate. Reaction R01055: Uracil + D-Ribose 5-phosphate <=> Pseudouridine 5'-phosphate + H2O [EC 4.2.1.70]. Catalysed by pseudouridylate synthase (psuG, K16329); pseudouridylate synthase / pseudouridine kinase (K16330). Genes: Arabidopsis AT1G50510; E. coli psuG.
UMP => Uracil. Reaction R12955: UMP + H2O <=> Uracil + D-Ribose 5-phosphate [EC 3.2.2.10]. Catalysed by pyrimidine/purine-5'-nucleotide nucleosidase (ppnN, K06966). Genes: E. coli ppnN.
Uridine => UMP. Reaction R00967: UTP + Uridine <=> UDP + UMP. Catalysed by uridine kinase (udk, UCK, K00876). Genes: human UCKL1, UCK2, UCK1; budding yeast DAS2, URK1; Arabidopsis AT1G26190, UKL3, AT1G73980, UKL2, UKL5, UKL4, UK/UPRT1; E. coli udk.
Uridine => UMP. Reaction R00968: GTP + Uridine <=> GDP + UMP [EC 2.7.1.48]. Catalysed by uridine kinase (udk, UCK, K00876). Genes: human UCKL1, UCK2, UCK1; budding yeast DAS2, URK1; Arabidopsis AT1G26190, UKL3, AT1G73980, UKL2, UKL5, UKL4, UK/UPRT1; E. coli udk.
Uridine => UMP. Reaction R00970: ITP + Uridine <=> IDP + UMP. Catalysed by uridine kinase (udk, UCK, K00876). Genes: human UCKL1, UCK2, UCK1; budding yeast DAS2, URK1; Arabidopsis AT1G26190, UKL3, AT1G73980, UKL2, UKL5, UKL4, UK/UPRT1; E. coli udk.
Uridine => Uracil. Reaction R01080: Uridine + H2O <=> Uracil + D-Ribose [EC 3.2.2.3, 3.2.2.8]. Catalysed by uridine nucleosidase (URH1, K01240); pyrimidine-specific ribonucleoside hydrolase (rihA, K01250); ribosylpyrimidine nucleosidase (rihB, K10213); non-specific riboncleoside hydrolase (rihC, K12700); inosine/uridine nucleosidase (inuH, K25589). Genes: budding yeast URH1; Arabidopsis URH2, URH1; E. coli rihA, rihB, rihC.
Uridine <=> Uracil. Reaction R01876: Uridine + Orthophosphate <=> Uracil + alpha-D-Ribose 1-phosphate [EC 2.4.2.2, 2.4.2.3]. Catalysed by pyrimidine-nucleoside phosphorylase (pdp, K00756); uridine phosphorylase (udp, UPP, K00757); purine/pyrimidine-nucleoside phosphorylase (ppnP, K09913). Genes: human UPP2, UPP1; E. coli udp, ppnP.
Uridine => UMP. Reaction R01880: dGTP + Uridine <=> dGDP + UMP. Catalysed by uridine kinase (udk, UCK, K00876). Genes: human UCKL1, UCK2, UCK1; budding yeast DAS2, URK1; Arabidopsis AT1G26190, UKL3, AT1G73980, UKL2, UKL5, UKL4, UK/UPRT1; E. coli udk.
Uridine => UMP. Reaction R02097: dTTP + Uridine <=> dTDP + UMP. Catalysed by uridine kinase (udk, UCK, K00876). Genes: human UCKL1, UCK2, UCK1; budding yeast DAS2, URK1; Arabidopsis AT1G26190, UKL3, AT1G73980, UKL2, UKL5, UKL4, UK/UPRT1; E. coli udk.
Uridine => UMP. Reaction R02327: dCTP + Uridine <=> dCDP + UMP. Catalysed by uridine kinase (udk, UCK, K00876). Genes: human UCKL1, UCK2, UCK1; budding yeast DAS2, URK1; Arabidopsis AT1G26190, UKL3, AT1G73980, UKL2, UKL5, UKL4, UK/UPRT1; E. coli udk.
Uridine => UMP. Reaction R02332: dUTP + Uridine <=> dUDP + UMP. Catalysed by uridine kinase (udk, UCK, K00876). Genes: human UCKL1, UCK2, UCK1; budding yeast DAS2, URK1; Arabidopsis AT1G26190, UKL3, AT1G73980, UKL2, UKL5, UKL4, UK/UPRT1; E. coli udk.
Thymine <=> 5-Methylbarbiturate. Reaction R01413: Thymine + Acceptor + H2O <=> 5-Methylbarbiturate + Reduced acceptor [EC 1.17.99.4]. Enzyme: uracil/thymine dehydrogenase.
5-Methylbarbiturate <=> 3-Oxo-3-ureidoisobutyrate. Reaction R10777: 5-Methylbarbiturate + H2O <=> 3-Oxo-3-ureidoisobutyrate [EC 3.5.2.1]. Catalysed by barbiturase (bar, K19794).
3-Oxo-3-ureidoisobutyrate => Urea + Methylmalonate. Reaction R10778: 3-Oxo-3-ureidoisobutyrate + H2O <=> Methylmalonate + Urea [EC 3.5.1.95]. Catalysed by ureidomalonase (K19795).
UDP => UMP. Reaction R00155: UDP + H2O <=> UMP + Orthophosphate [EC 3.6.1.5, 3.6.1.6]. Catalysed by apyrase (ENTPD1_3_8, CD39, K01510); ectonucleoside triphosphate diphosphohydrolase 5/6 (ENTPD5_6, K01511); soluble calcium-activated nucleotidase 1 (CANT1, K12304); ectonucleoside triphosphate diphosphohydrolase 4 (ENTPD4, LALP70, K12305); apyrase (APY, K14641); Golgi apyrase (YND1, K14642). Genes: human ENTPD8, ENTPD1, ENTPD3, ENTPD6, ENTPD5, CANT1, ENTPD4; budding yeast YND1; Arabidopsis AT1G14230, AT1G14240, AT1G14250, AT2G02970, APY1, APY2.
dUTP => dUDP. Reaction R02330: dUTP + H2O <=> dUDP + Orthophosphate [EC 3.6.1.39]. Enzyme: thymidine-triphosphatase.
dUMP => dUDP. Reaction R02098: ATP + dUMP <=> ADP + dUDP [EC 2.7.4.4, 2.7.4.9]. Catalysed by dTMP kinase (tmk, DTYMK, K00943). Genes: human DTYMK; budding yeast CDC8; Arabidopsis ZEU1; E. coli tmk.
dUMP => Deoxyuridine. Reaction R02102: dUMP + H2O <=> Deoxyuridine + Orthophosphate [EC 3.1.3.5, 3.1.3.89, 3.1.3.-]. Catalysed by 5'-nucleotidase (K01081); 5'-nucleotidase (nagD, K02566); 5'/3'-nucleotidase (surE, K03787); 5'-nucleotidase (yfdR, K06952); 5'-deoxynucleotidase (YGK1, HDDC2, K07023); 2',3'-cyclic-nucleotide 2'-phosphodiesterase / 3'-nucleotidase / 5'-nucleotidase (yfkN, K08693); 5'-deoxynucleotidase (yfbR, K08722); pyrimidine 5'-nucleotidase (yjjG, K08723); 5'-nucleotidase / UDP-sugar diphosphatase (ushA, K11751); 5'-nucleotidase (NT5E, CD73, K19970); pyrimidine 5'-nucleotidase (pynA, K25434). Genes: human NT5C1B-RDH14, NT5C3B, NT5C2, NT5DC4, NT5C, NT5E, NT5C3A, NT5M, NT5C1A, NT5C1B, HDDC2; budding yeast YBR242W, YGK1; Arabidopsis AT1G72880, AT4G14930, AT1G26160, AT2G23820; E. coli umpH, umpG, yfdR, yfbR, yjjG, ushA.
Deoxyuridine => dUMP. Reaction R02099: ATP + Deoxyuridine <=> ADP + dUMP [EC 2.7.1.145, 2.7.1.21]. Catalysed by thymidine kinase (tdk, TK, K00857); deoxynucleoside kinase (dnk, K05961). Genes: human TK1, TK2; Arabidopsis TK1a, TK1b; E. coli tdk.
Deoxyuridine <=> Uracil. Reaction R02484: Deoxyuridine + Orthophosphate <=> Uracil + 2-Deoxy-D-ribose 1-phosphate [EC 2.4.2.2, 2.4.2.3, 2.4.2.4, 2.4.2.1]. Catalysed by pyrimidine-nucleoside phosphorylase (pdp, K00756); uridine phosphorylase (udp, UPP, K00757); thymidine phosphorylase (deoA, TYMP, K00758). Genes: human UPP2, UPP1, TYMP; E. coli udp, deoA.
